Organism: Staphylococcus aureus subsp. aureus USA300_TCH1516
Source: Abasy Atlas

Targets (8):
- Sauraur_010100004482, accessory gene regulator protein B
- Sauraur_010100004477, accessory gene regulator protein D
- Sauraur_010100004467, accessory gene regulator protein A
- Sauraur_010100004472, accessory gene regulator protein C
- USA300HOU_2034, accessory gene regulator protein C
- USA300HOU_2035, accessory gene regulator protein A
- agrB (USA300HOU_2032), accessory gene regulator protein B
- USA300HOU_2033, accessory gene regulator protein D

Regulon: Sauraur_010100013918 regulon
